# CKLF-like MARVEL transmembrane domain-containing protein 4
KEGG ortholog K28042
Symbol: CMTM4

## Functional classification
KEGG Orthology (KO) > Brite Hierarchies > Protein families: genetic information processing > Membrane trafficking
Membrane trafficking > Others > MARVEL domain-containing proteins

## Genes in model organisms
Homo sapiens (human): CMTM4
Mus musculus (house mouse): Cmtm4
Drosophila melanogaster (fruit fly): CG15211
Caenorhabditis elegans (nematode): F28H1.4
Rattus norvegicus (rat): Cmtm4
Danio rerio (zebrafish): cmtm4

## Cross-references
TC: 1.A.64.4.4

## References
Mezzadra R et al. Identification of CMTM6 and CMTM4 as PD-L1 protein regulators. Nature 549:106-110 (2017) doi:10.1038/nature23669
